Influenza A Virus (IAV) budding
Key event 2193, AOP-Wiki

Level of organisation: Cellular
Cell type: epithelial cell
Organ: respiratory tract
Component: process viral budding from plasma membrane (GO:0046761), action occurrence
Upstream events: Influenza A Virus production increased
Downstream events: Influenza A Virus (IAV) shedding and transmission

Part of:
- Binding of Influenza A Virus (IAV) to Sialic Acid Glycan Receptor leads to viral infection proliferation (AOP 506, as key event)

How it works:
IAV buds from lipid “rafts” present on the apical membrane (2). Once all the viral components have localized to the site of budding, curvature of the membrane is induced using a combination of molecular crowding and bending proteins. NA and HA proteins are sufficient to induce budding, and the M1 protein contributes to shape and size uniformity of the resulting virions (1,3,4,5,6,7). The M2 protein has also been shown to contribute to membrane bending and scission (8). After budding, release is mediated by the sialidase property of NA. The NA protein catalyzes the hydrolysis of all sialic acid attachments made by the HA protein allowing for the virus to be released from the cell membrane (1,9,10).

How it is measured or detected:
Technique | Conclusions/ uses | Example Reference
Virus- like particles | Measure specific contributions of proteins to the viral life cycle | Chen BJ, Leser GP, Morita E, Lamb RA. Influenza virus hemagglutinin and neuraminidase, but not the matrix protein, are required for assembly and budding of plasmid-derived virus-like particles. J Virol (2007) 81:7111–23. 10.1128/JVI.00361-07 Lai JC, Chan WW, Kien F, Nicholls JM, Peiris JS, Garcia JM. Formation of virus-like particles from human cell lines exclusively expressing influenza neuraminidase. J Gen Virol (2010) 91:2322–30. 10.1099/vir.0.019935-0
Electron microscopy | Visualize budding | Chlanda P, Schraidt O, Kummer S, Riches J, Oberwinkler H, Prinz S, et al. Structural analysis of the roles of influenza A virus membrane-associated proteins in assembly and morphology. J Virol (2015) 89:8957–66. 10.1128/JVI.00592-15

References:
- Dou, D., Revol, R., Ostbye, H., Wang, H., and Daniels, R., Influenza A Virus Cell Entry, Replication, Virion Assembly and Movement. Front. Immunol. 20 July 2018. https://doi.org/10.3389/fimmu.2018.01581
- Lingwood D, Simons K. Lipid rafts as a membrane-organizing principle. Science (2010) 327:46–50. 10.1126/science.1174621
- Chen BJ, Leser GP, Morita E, Lamb RA. Influenza virus hemagglutinin and neuraminidase, but not the matrix protein, are required for assembly and budding of plasmid-derived virus-like particles. J Virol (2007) 81:7111–23. 10.1128/JVI.00361-07
- Lai JC, Chan WW, Kien F, Nicholls JM, Peiris JS, Garcia JM. Formation of virus-like particles from human cell lines exclusively expressing influenza neuraminidase. J Gen Virol (2010) 91:2322–30. 10.1099/vir.0.019935-0
- Yondola MA, Fernandes F, Belicha-Villanueva A, Uccelini M, Gao Q, Carter C, et al. Budding capability of the influenza virus neuraminidase can be modulated by tetherin. J Virol (2011) 85:2480–91. 10.1128/JVI.02188-10
- Chlanda P, Schraidt O, Kummer S, Riches J, Oberwinkler H, Prinz S, et al. Structural analysis of the roles of influenza A virus membrane-associated proteins in assembly and morphology. J Virol (2015) 89:8957–66. 10.1128/JVI.00592-15
- Elleman CJ, Barclay WS. The M1 matrix protein controls the filamentous phenotype of influenza A virus. Virology (2004) 321:144–53. 10.1016/j.virol.2003.12.009
- Rossman JS, Lamb RA. Viral membrane scission. Annu Rev Cell Dev Biol (2013) 29:551–69. 10.1146/annurev-cellbio-101011-155838
- Webster RG, Laver WG. Preparation and properties of antibody directed specifically against the neuraminidase of influenza virus. J Immunol(1967) 99:49–55.
- Palese P, Compans RW. Inhibition of influenza virus replication in tissue culture by 2-deoxy-2,3-dehydro-N-trifluoroacetylneuraminic acid (FANA): mechanism of action. J Gen Virol (1976) 33:159–63. 10.1099/0022-1317-33-1-159